RBM14: pathway-derived functional interactions
Reactome functional interaction network. Organism: Homo sapiens.

RBM14 is acted on by [expression control] E2F1.
RBM14 is functionally linked, without direction, to [same complex, shared input] RUNX2.